GATA-binding protein 6
KEGG ortholog K17897
Symbol: GATA6

## Diseases
  Atrial septal defect (H00546)
  Atrioventricular septal defect (H00547)
  Tetralogy of Fallot (H00549)
  Persistent truncus arteriosus (H01736)
  Pancreatic agenesis and congenital heart disease (H02198)

## Functional classification
  KEGG Orthology (KO) > Brite Hierarchies > Protein families: genetic information processing > Transcription factors
  Transcription factors > Eukaryotic type > Zinc finger > Cys4 GATA-factors

## Genes in model organisms
  Homo sapiens (human): GATA6
  Mus musculus (house mouse): Gata6
  Rattus norvegicus (rat): Gata6
  Danio rerio (zebrafish): gata6

## References
  Yoshida T et al. GATA-6 DNA binding protein expressed in human gastric adenocarcinoma MKN45 cells. FEBS Lett 414:333-7 (1997) PMID:9315713
  Lowry JA and Atchley WR. Molecular evolution of the GATA family of transcription factors: conservation within the DNA-binding domain. J Mol Evol 50:103-15 (2000) doi:10.1007/s002399910012
